Caption: Putative biosynthetic pathway of rosmarinic acid according to previous studies on S. miltiorrhiza, a close relative of S. yangii and S. abrotanoides [,,,,] Framed are genes investigated in this study. (PAL, phenylalanine ammonia lyase; C4H, cinnamate 4-hydroxylase; 4CL, 4-coumaryl-CoA ligase; TAT, tyrosine aminotransferase; HPPR, hydroxyphenylpyruvate reductase; RAS1 and RAS2, two isoforms of rosmarinic acid synthase; Cyp98A14, cytochrome P450-dependent monooxygenase).
Paper: Seasonal Variations of Rosmarinic Acid and Its Glucoside and Expression of Genes Related to Their Biosynthesis in Two Medicinal and Aromatic Species of Salvia subg. Perovskia. Marta Stafiniak, et al. Biology (Basel). 2021 Jun;10(6):458. PMC8224735, F1
Pathway figure: Seasonal Variations of Rosmarinic Acid and Its Glucoside and Expression of Genes Related to Their Biosynthesis in Two Medicinal and Aromatic Species of Salvia subg. Perovskia
